Glycan: Proteus mirabilis O16 O-antigen
KEGG glycan G11531
Also called: (GalNAc)2 (GlcNAc)1 (Rib-ol)1 (*)2 (P)1

[Properties]
  Composition: (GalNAc)2 (GlcNAc)1 (Rib-ol)1 (*)2 (P)1

[References]
  Toukach FV et al. New structures of the O-specific polysaccharides of bacteria of the genus Proteus. 1. Phosphate-containing polysaccharides. Biochemistry (Mosc) 67:265-76 (2002) PMID:11952425
